Reaction: O2 + Monapinone A <-> H2O + Dinapinone A (SABIO-RK)

Talaromyces pinophilus: With oxygen as acceptor (EC 1.10.3), MCE (A0A1S7IUL2). Source: Discovery of a Fungal Multicopper Oxidase That Catalyzes the Regioselective Coupling of a Tricyclic Naphthopyranone To Produce Atropisomers (PMID 29468784).
  - Monapinone A + O2 => Dinapinone A + H2O; rate law Michaelis-Menten; 50 °C; concentration(Monapinone A) 0 to 0.0002 M, Km(Monapinone A) 7.27e-05 ± 2.32e-05 M, Vmax 2.017e-05 ± 2.833e-06 mol s^-1 g^-1